Relations of Homo sapiens RNF20 in Comparative Toxicogenomics Database, through Pathway Commons

RNF20 is affected by 2,2',4,4'-Tetrabromodiphenyl ether [PMID 31675489]; 2-methylcholine [PMID 21179406]; 3,3',5,5'-tetrabromobisphenol A [PMID 31675489]; Arsenic [PMID 21291286]; Cuprizon [PMID 34122009]; FR900359 [PMID 37730182]; Lactic Acid [PMID 30851411]; Resveratrol [PMID 23557933]; benzo[a]pyrene [PMID 27901495]; bisphenol A [PMID 25181051, 29275510, 31675489]; clozapine [PMID 34122009]; coumarin [PMID 35688186]; cyclosporin A [PMID 25562108, 27989131]; decabromodiphenyl ether [PMID 31675489]; isobutanol [PMID 29432896]; ivermectin [PMID 32959892]; methyl methanesulfonate [PMID 23649840, 26011545]; paracetamol [PMID 22230336]; valproic acid [PMID 29154799].